Relations of Homo sapiens SSBP3-AS1 in Comparative Toxicogenomics Database, through Pathway Commons

SSBP3-AS1 is affected by (-)-epigallocatechin 3-gallate [PMID 22079256]; Resveratrol [PMID 23557933]; acrylamide [PMID 32763439]; potassium chromate [PMID 22079256].